MNXR180430: Acyl-CoA Synthetase

Reaction: diphosphate + Carbon + AMP = ATP + 2,4-octadecadienoic acid + CoA
Not balanced or not checked.
Compounds:
- diphosphate (MNXM11; chebi:33019), HO7P2, charge -3, SMILES [H]OP(=O)([O-])OP(=O)([O-])[O-]
- Carbon (MNXM16525; keggC:C06265)
- AMP (MNXM728294; chebi:456215), C10H12N5O7P, charge -2, SMILES NC1=NC=NC2=C1N=CN2[C@@H]1O[C@H](COP(=O)([O-])[O-])[C@@H](O)[C@H]1O
- ATP (MNXM3; chebi:30616), C10H12N5O13P3, charge -4, SMILES NC1=NC=NC2=C1N=CN2[C@@H]1O[C@H](COP(=O)([O-])OP(=O)([O-])OP(=O)([O-])[O-])[C@@H](O)[C@H]1O
- 2,4-octadecadienoic acid (MNXM65294; lipidmapsM:LMFA01030306), C18H32O2, charge 0, SMILES CCCCCCCCCCCCC/C=C/C=C/C(=O)O
- CoA (MNXM727276; chebi:57287), C21H32N7O16P3S, charge -4, SMILES CC(C)(COP(=O)([O-])OP(=O)([O-])OC[C@H]1O[C@@H](N2C=NC3=C2N=CN=C3N)[C@H](O)[C@@H]1OP(=O)([O-])[O-])[C@@H](O)C(=O)NCCC(=O)NCCS
EC numbers: 6.2.1.3 (long-chain-fatty-acid--CoA ligase)

The same reaction in each source database:
- ModelSEED rxn33919 (Acyl-CoA Synthetase; JM_Cre_214): ATP + CoA + Octadecadienoic Acid = PPi + AMP + C
